# Normal breast epithelium
Organism: Homo sapiens
Source: UniProt tissue, tissue

Members (3):
1. CLCA2, MBOAT7, NECTIN4